EC 1.1.1.80: isopropanol dehydrogenase (NADP+) (BRENDA)
Reaction: propan-2-ol + NADP+ = acetone + NADPH + H+
Class: Oxidoreductases > Acting on the CH-OH group of donors > With NAD+ or NADP+ as acceptor
Synonyms: ADH, IDH, isopropanol dehydrogenase, NADP-dependent isopropanol dehydrogenase, NADPH-dependent primary-secondary alcohol dehydrogenase, S-ADH, TBADH, TVAG_228780
BRENDA pathways: ethanol fermentation; propanol degradation
KEGG pathways: Biosynthesis of secondary metabolites; Butanoate metabolism; Fatty acid degradation; Glycolysis / Gluconeogenesis; Microbial metabolism in diverse environments; Pyruvate metabolism
MetaCyc pathways: acetaldehyde biosynthesis I; acetone degradation I (to methylglyoxal); acetone degradation II (to acetoacetate); acetone degradation III (to propane-1,2-diol); acetylene degradation (anaerobic); ethanol degradation I; ethanol degradation II; ethanolamine utilization; heterolactic fermentation; isopropanol biosynthesis (engineered); mixed acid fermentation; propane degradation I; propane degradation II; pyruvate fermentation to ethanol I; pyruvate fermentation to ethanol II; pyruvate fermentation to ethanol III; superpathway of fermentation (Chlamydomonas reinhardtii)

Ploc, I.; Starka, L. Gas chromatographic study of the histochemical reaction for isopropanol dehydrogenase (1979), J. Chromatogr., 172, 374-378.
Organisms: Rattus norvegicus
Natural substrates and products: possibly takes part in the further metabolic reactions of the fragments formed from the side-chain of the steroid hormone precursor in the adrenals or gonads
Substrates and products: 4-methyl-1-pentanol + NAD+ -> 4-methyl-1-pentanal + NADH; 4-methyl-1-pentanol + NADP+ -> 4-methyl-1-pentanal + NADPH; 6-methyl-2-heptanol + NAD+ -> 6-methyl-2-heptanone + NADH + H+; 6-methyl-2-heptanol + NADP+ -> 6-methyl-2-heptanone + NADPH; ethanol + NAD+ -> ethanal + NADH; ethanol + NADP+ -> ethanal + NADPH + H+; also acts on short-chain secondary alcohols and, slowly, on primary alcohols; propan-2-ol + NAD+ -> acetone + NADH (NAD+ effectively substitutes for NADP+); propan-2-ol + NADP+ -> acetone + NADPH
Cofactors: NAD+ (effectively substitutes for NADP+); NADP+
KM: 0.00024 mM for ethanol; 0.00071 mM for 4-Methyl-1-pentanol; 0.00178 mM for propan-2-ol; 0.00259 mM for 6-methyl-2-heptanol
Localisation: cytoplasm (activity detected in mitochondria and cytoplasm); mitochondrion
Source tissue: adrenal gland
pH optimum: 6.4-7 (in mitochondria); 8.2 (in cytoplasma)
pH range: 6-8.6
Application: diagnostics (characterization of adrenal and gonadal tissue)

Sutak, R.; Hrdy, I.; Dolezal, P.; Cabala, R.; Sedinova, M.; Lewin, J.; Harant, K.; Mueller, M.; Tachezy, J. Secondary alcohol dehydrogenase catalyzes the reduction of exogenous acetone to 2-propanol in Trichomonas vaginalis (2012), FEBS J., 279, 2768-2780.
Organisms: Trichomonas vaginalis
Protein: TVAG_228780 (A2DJ40) (putative)
Natural substrates and products: butan-2-ol + NADP+ <=> butanone + NADPH + H+ (preferred direction of the reaction is reduction rather than oxidation); propan-2-ol + NADP+ <=> acetone + NADPH + H+ (preferred direction of the reaction is reduction rather than oxidation)
Substrates and products: acetaldehyde + NADPH + H+ <=> ethanol + NADP+; acetone + NADPH + H+ <=> propan-2-ol + NADP+; butanone + NADPH + H+ <=> butan-2-ol + NADP+; ethanol + NADP+ <=> acetaldehyde + NADPH + H+; pentan-2-ol + NADP+ <=> pentan-2-one + NADPH + H+; pentan-3-ol + NADP+ <=> pentan-3-one + NADPH + H+; pentan-3-one + NADPH + H+ <=> pentan-3-ol + NADP+; propan-1-ol + NADP+ <=> propanal + NADPH + H+
Cofactors: NADPH (strictly specific for NADPH)
Inhibitors (-): 2,2'-dipyridyl (5 mM, 80% residual activity); 4-hydroxymercuribenzoic acid (0.1 mM, 49% residual activity); 4-Methylpyrazole (5 mM, 68% residual activity); iodacetamide (50 mM, 49% residual activity); not inhibitory: EDTA up to 5 mM; pyrazole (5 mM, 74% residual activity)
KM: 0.000061 mM for Butanone (37°C, pH 7.0); 0.000093 mM for acetone (37°C, pH 7.0); 0.000256 mM for pentan-3-one (37°C, pH 7.0); 0.00028 mM for acetaldehyde (37°C, pH 7.0); 0.00056 mM for propan-2-ol (37°C, pH 9.0); 0.00078 mM for butan-2-ol (37°C, pH 9.0); 0.0015 mM for pentan-3-ol (37°C, pH 9.0); 0.0052 mM for NADP+ (pH 7.0, 37°C, cosubstrate acetone); 0.0056 mM for pentan-2-ol (37°C, pH 9.0); 0.0275 mM for propan-1-ol (37°C, pH 9.0); 0.1 mM for ethanol (37°C, pH 9.0); 0.51 mM for NADPH (pH 9.0, 37°C, cosubstrate propan-2-ol)
Expression: up-regulated (iron limitation results in a 1.5fold increase in enzyme mRNA)
Localisation: cytosol
Subunits: dimer (2 * 43000, SDS-PAGE, 2 * 39100, calculated)
Molecular weight: 39100 Da (2 * 43000, SDS-PAGE, 2 * 39100, calculated); 43000 Da (2 * 43000, SDS-PAGE, 2 * 39100, calculated); 81000 Da (gel filtration)
pH optimum: 5.5 (reduction of acetone, citrate buffer); 6.5-7.5 (reduction of acetone, Bis/Tris propane buffer); 8-8.5 (oxidation of propan-2-ol, Bis/Tris propane buffer); 9.5 (oxidation of propan-2-ol, glycine/HCl buffer)
Names used: S-ADH; TVAG_228780

Peretz, M.; Bogin, O.; Keinan, E.; Burstein, Y. Stereospecificity of hydrogen transfer by the NADP-linked alcohol dehydrogenase from the thermophilic bacterium Thermoanaerobium brockii (1993), Int. J. Pept. Protein Res., 42, 490-495.
Organisms: Thermoanaerobacter brockii
Protein: adh (P14941)
Substrates and products: enzyme transfers the pro-R hydrogen from the pyridine 4 position of the reduced coenzyme. This stereospecificity is stable over a broad range of temperatures up to 70°C and different concentrations of the coenzyme (catalytic or stoichiometric). NADP+ and its synthetic analogs, 3-acetylpyridine-ADP+ and thio-NADP+, can be used successfully
Cofactors: no cofactor: NADH; NADPH (enzyme transfers the pro-R hydrogen from the pyridine 4 position of the reduced coenzyme. This stereospecificity is stable over a broad range of temperatures up to 70°C and different concentrations of the coenzyme (catalytic or stoichiometric))

Koepke, M.; Gerth, M.L.; Maddock, D.J.; Mueller, A.P.; Liew, F.; Simpson, S.D.; Patrick, W.M. Reconstruction of an acetogenic 2,3-butanediol pathway involving a novel NADPH-dependent primary-secondary alcohol dehydrogenase (2014), Appl. Environ. Microbiol., 80, 3394-3403.
Organisms: Clostridium autoethanogenum, Clostridium autoethanogenum DSM 10061
Substrates and products: acetone + NADPH + H+ -> propan-2-ol + NADP+ [Clostridium autoethanogenum, Clostridium autoethanogenum DSM 10061]; propan-2-ol + NADP+ -> acetone + NADPH + H+ [Clostridium autoethanogenum, Clostridium autoethanogenum DSM 10061]
Cofactors: NADP+ [Clostridium autoethanogenum]
KM: 0.6 mM for acetone (at pH 7.5 and 25°C) [Clostridium autoethanogenum]
Names used: ADH [Clostridium autoethanogenum]; NADPH-dependent primary-secondary alcohol dehydrogenase [Clostridium autoethanogenum]

Morra, S.; Pordea, A. Biocatalyst-artificial metalloenzyme cascade based on alcohol dehydrogenase (2018), Chem. Sci., 9, 7447-7454 .
Organisms: Thermoanaerobacter brockii
Protein: adh (P14941)
Substrates and products: 2-butanone + NADPH + H+ <=> 2-butanol + NADP+; 4-phenyl-2-butanone + NADPH + H+ <=> 4-phenyl-2-butanol + NADP+
Cofactors: NADP+; NADPH
Metals and ions: replacement of the zinc from Thermoanaerobacter brockii alcohol dehydrogenase (TbADH) with Rh(III) catalysts possessing nitrogen donor ligands, by covalent conjugation to the active site cysteine, to create artificial metalloenzymes for NADP+ reduction. Compatibility between bioconjugated Rh catalysts and TbADH, overview. Formate dehydrogenase activity of artificial brominated metalloenzymes is observed; Zn2+ (required, analysis of the zion ion bound in the crystal structure of TbADH complexed to NADP+ (PDB ID 1YKF))
Function: replacment of the zinc from Thermoanaerobacter brockii alcohol dehydrogenase (TbADH) with Rh(III) catalysts possessing nitrogen donor ligands, by covalent conjugation to the active site cysteine, to create artificial metalloenzymes for NADP+ reduction. TbADH is used as protein scaffold for both alcohol synthesis and the recycling of the cofactor, by combination of the chemically modified species with the non-modified recombinant enzyme. Stability studies reveal that the incorporation of the catalysts into the TbADH pocket provides a shielding environment for the metal catalyst, resulting in increased stability of both the recycling catalyst and the ADH. The reduction of a representative ketone using this modified alcohol dehydrogenase-artificial formate dehydrogenase cascade yields better conversions than in the presence of free metal catalyst. Active site residues are H59 and D150, engineering of TbADH for the covalent binding of small molecules into the active site. Reduction of a model ketone using a native-artificial enzyme cascade with the same alcohol dehydrogenase scaffold, modeling, overview
Variants: replacement of the zinc from Thermoanaerobacter brockii alcohol dehydrogenase (TbADH) with Rh(III) catalysts possessing nitrogen donor ligands, by covalent conjugation to the active site cysteine, to create artificial metalloenzymes for NADP+ reduction. TbADH is used as protein scaffold for both alcohol synthesis and the recycling of the cofactor, by combination of the chemically modified species with the non-modified recombinant enzyme. Stability studies reveal that the incorporation of the catalysts into the TbADH pocket provides a shielding environment for the metal catalyst, resulting in increased stability of both the recycling catalyst and the ADH. The reduction of a representative ketone using this modified alcohol dehydrogenase-artificial formate dehydrogenase cascade yields better conversions than in the presence of free metal catalyst
pH optimum: 7 (assay at)
Temperature optimum: 50 °C (assay at)
Cloning: gene adh
Names used: NADP-dependent isopropanol dehydrogenase (UniProt); TBADH

Jiang, W.; Fang, B.S. Coenzyme binding site analysis of an isopropanol dehydrogenase with wide substrate spectrum and excellent organic solvent tolerance (2020), Appl. Biochem. Biotechnol., 190, 18-29 .
Organisms: Aspergillus fumigatus, Aspergillus fumigatus Af293
Substrates and products: isobutanol + NAD+ -> ? + NADH + H+ [Aspergillus fumigatus, Aspergillus fumigatus Af293]; isobutanol + NADP+ -> ? + NADPH + H+ [Aspergillus fumigatus, Aspergillus fumigatus Af293]; n-butanol + NAD+ -> butanone + NADH + H+ [Aspergillus fumigatus, Aspergillus fumigatus Af293]; n-butanol + NADP+ -> butanone + NADPH + H+ [Aspergillus fumigatus]; propan-2-ol + NAD+ -> acetone + NADH + H+ [Aspergillus fumigatus, Aspergillus fumigatus Af293]; propan-2-ol + NADP+ -> acetone + NADPH + H+ [Aspergillus fumigatus, Aspergillus fumigatus Af293]
KM: 0.03 mM for propan-2-ol (pH 7.0, temperature not specified in the publication) [Aspergillus fumigatus]; 0.06 mM for n-butanol (pH 7.0, temperature not specified in the publication) [Aspergillus fumigatus]
kcat: 0.066 s-1 for propan-2-ol (pH 7.0, temperature not specified in the publication) [Aspergillus fumigatus]; 0.22 s-1 for n-butanol (pH 7.0, temperature not specified in the publication) [Aspergillus fumigatus]
kcat/KM: 2.36 mM-1 s-1 for propan-2-ol (pH 7.0, temperature not specified in the publication) [Aspergillus fumigatus]; 3.96 mM-1 s-1 for n-butanol (pH 7.0, temperature not specified in the publication) [Aspergillus fumigatus]
Function: evolution (an evolutionary tree is constructed to analyze the evolution of the enzyme illustrates that the isopropanol dehydrogenase from Aspergillus fumigatus Af293 is far from to other dehydrogenases) [Aspergillus fumigatus]
Molecular weight: 40800 Da (SDS-PAGE, isopropanol dehydrogenase) [Aspergillus fumigatus]
pH optimum: 6 (substrate: n-butanol) [Aspergillus fumigatus]
Temperature optimum: 40 °C (substrate: n-butanol) [Aspergillus fumigatus]; 55 °C (substrate: isopropanol) [Aspergillus fumigatus]
Temperature range: 35-50 °C (35°C: about 70% of maximal activity, 50°C: about 60% of maximal activity, substrate: n-butanol) [Aspergillus fumigatus]
pH stability: 5.6 (without any stabilizer, the enzyme at pH 5.6 and 7.0 retains over 25% of its maximum activity after pre-treated in different buffers ranging from pH 5.6-10.0 for 27 h at 4°C) [Aspergillus fumigatus]; 7 (without any stabilizer, the enzyme at pH 5.6 and 7.0 retains over 25% of its maximum activity after pre-treated in different buffers ranging from pH 5.6-10.0 for 27 h at 4°C) [Aspergillus fumigatus]
Thermal stability: 25-45 °C (incubation for 1 h under pH 6.0, the enzyme shows over 43% of the maximal activity between 25°C and 30°C) [Aspergillus fumigatus]; 40-45 °C (incubation for 1 h under pH 6.0, the enzyme shows less than 10% of the maximal activity between 25°C and 30°C) [Aspergillus fumigatus]
Stability: unstable when isopropanol is used as the substrate [Aspergillus fumigatus]
Organic solvents: Acetone (in the presence of isopropanol, acetonitrile, and acetone at 10% (v/v) or 30% (v/v), the enzyme exhibits over 45% of its maximum activity) [Aspergillus fumigatus]; acetonitrile (in the presence of isopropanol, acetonitrile, and acetone at 10% (v/v) or 30% (v/v), the enzyme exhibits over 45% of its maximum activity) [Aspergillus fumigatus]; acetophenone (strong stability in the presence of acetophenone at concentrations of 10% (v/v)) [Aspergillus fumigatus]; Ethanol (the enzyme remains less than 20% of its maximum activity in the presence of ethanol) [Aspergillus fumigatus]; isopropanol (in the presence of isopropanol, acetonitrile, and acetone at 10% (v/v) or 30% (v/v), the enzyme exhibits over 45% of its maximum activity) [Aspergillus fumigatus]; Methanol (the enzyme remains less than 20% of its maximum activity in the presence of methanol) [Aspergillus fumigatus]
Cloning: expression in Escherichia coli BL21 [Aspergillus fumigatus]
Application: the enzyme is an ideal candidate biocatalyst in the construction of coenzyme regeneration system and the enzymatic bioconversion of high value alcohols or other compounds [Aspergillus fumigatus]
Names used: IDH [Aspergillus fumigatus]; isopropanol dehydrogenase [Aspergillus fumigatus]